Tpd52l1 (MGI:MGI:1298386)
GO-CAM causal activity model. Organism: Mus musculus.

Other statements:
- Tpd52l1 (located in early endosome) [sequence orthology: PMID 12376003]